CDC14A: pathway-derived functional interactions
Reactome functional interaction network. Organism: Homo sapiens.

CDC14A acts on [activation, same complex, shared input] MAPK6.
CDC14A acts on [activation] CCND3.